Organism: Rhodopseudomonas palustris (strain HaA2)

Sub-pathway: acetoacetate and fumarate from L-phenylalanine
Step 4 of 6: Homogentisate 1,2-dioxygenase, gene hmgA (RPB_0907), UniProt Q2J1P2, EC 1.13.11.5
  homogentisate + O2 = 4-maleylacetoacetate + H(+) [RHEA:15449]
  Cofactors: Fe cation
  Function: Involved in the catabolism of homogentisate (2,5-dihydroxyphenylacetate or 2,5-OH-PhAc), a central intermediate in the degradation of phenylalanine and tyrosine. Catalyzes the oxidative ring cleavage of the aromatic ring of homogentisate to yield maleylacetoacetate.
  Evidence for the pathway: by sequence model

Pathway: L-phenylalanine degradation (amino-acid degradation) in Rhodopseudomonas palustris (strain HaA2).
